RHEA:25241: (S)-ureidoglycine aminohydrolase

Enzyme classification: EC 3.5.3.26, (S)-ureidoglycine aminohydrolase
Equation: (S)-2-ureidoglycine + H2O = (S)-ureidoglycolate + NH4(+)
Left side:
- (S)-2-ureidoglycine [(S)-2-ureidoglycine zwitterion]: CHEBI:59947; formula C3H7N3O3, charge 0; SMILES NC(=O)N[C@H]([NH3+])C(=O)[O-]
- H2O [water]: CHEBI:15377; formula H2O, charge 0; SMILES O
Right side:
- (S)-ureidoglycolate [(−)-ureidoglycolate]: CHEBI:57296; formula C3H5N2O4, charge -1; SMILES NC(=O)N[C@@H](O)C(=O)[O-]
- NH4(+) [ammonium]: CHEBI:28938; formula H4N, charge 1; SMILES [NH4+]
Reaction SMILES (left to right): NC(=O)N[C@H]([NH3+])C(=O)[O-].[H]O[H]>>NC(=O)N[C@@H](O)C(=O)[O-].[H][N+]([H])([H])[H]
Status: approved, chemically balanced.
Gene Ontology function: GO:0071522 ureidoglycine aminohydrolase activity
Cross-references: EcoCyc URUR-RXN; MetaCyc URUR-RXN; KEGG R05554

Enzymes curated in Swiss-Prot (3 proteins, 3 organisms):
- Arabidopsis thaliana (Mouse-ear cress): UGLYAH, (S)-ureidoglycine aminohydrolase (Q8GXV5; experimental; PMID:19935661, PMID:20038185, PMID:22493446)
- Escherichia coli (strain K12): allE, (S)-ureidoglycine aminohydrolase (P75713; experimental; PMID:19935661, PMID:20038185)
- Oryza sativa subsp. japonica (Rice): UGLYAH, Probable (S)-ureidoglycine aminohydrolase (Q7F1K9; experimental; PMID:23940254)

Literature: PMID:17362992
